Current landscape of gene‐editing technology in biomedicine: Applications, advantages, challenges, and perspectives
Current landscape of gene‐editing technology in biomedicine: Applications, advantages, challenges, and perspectives. Weilin Zhou, et al. MedComm (2020). 2022 Sep;3(3):e155. PMC9283854, F1

Overview of DNA damage repair mechanisms. DNA damage repair systems can be classified into two main groups: DNA double‐strand break (DSB) repair and single‐strand break (SSB) repair. Generally, DSBs are repaired by nonhomologous end‐joining (NHEJ) or homology‐directed repair (HDR). SSBs are repaired by nucleotide excision repair (NER) or base excision repair (BER). In the NHEJ pathway, DNA damage can be recognized by the Ku70/Ku80 complex and repaired by subsequent nucleases and ligases. The HDR pathway can achieve effective lesion repair using template‐directed DNA. The NER contains two signaling pathways, global genomic NER (GG‐NER) and transcription‐coupled NER (TC‐NER). GG‐NER used the heterotrimeric lesion recognition factor (consisting of XPC, RAD23, and CETN2) to detect DNA lesions, but TC‐NER used RNA polymerase II (RNAPII), Cockayne syndrome A (CSA) and CSB protein. The BER pathway is responsible for resolving nonbulky single‐base lesions. Gene editing agents use these pathways to achieve genetic modification
